MNXR177270: (R)-benzylsuccinyl-CoA dehydrogenase

Reaction: (E)-2-benzylidenesuccinyl-CoA + 2 a reduced electron-transfer flavoprotein = 2 an oxidized electron-transfer flavoprotein + (R)-2-benzylsuccinyl-CoA
Not balanced or not checked.
Compounds:
- (E)-2-benzylidenesuccinyl-CoA (MNXM1371827; chebi:58519), C32H39N7O19P3S, charge -5, SMILES CC(C)(COP(=O)([O-])OP(=O)([O-])OC[C@H]1O[C@@H](N2C=NC3=C2N=CN=C3N)[C@H](O)[C@@H]1OP(=O)([O-])[O-])[C@@H](O)C(=O)NCCC(=O)NCCSC(=O)/C(=C/C1=CC=CC=C1)CC(=O)[O-]
- a reduced electron-transfer flavoprotein (MNXM2229; metacycM:ETF-Reduced), C13H13N4O2*, charge 0, SMILES [*]CN1C2=C(C=C(C)C(C)=C2)NC2=C1NC(=O)NC2=O
- an oxidized electron-transfer flavoprotein (MNXM53428; metacycM:ETF-Oxidized), C13H10N4O2*, charge -1, SMILES [*]CN1C2=CC(C)=C(C)C=C2N=C2C(=O)[N-]C(=O)N=C21
- (R)-2-benzylsuccinyl-CoA (MNXM733503; chebi:57253), C32H41N7O19P3S, charge -5, SMILES CC(C)(COP(=O)([O-])OP(=O)([O-])OC[C@H]1O[C@@H](N2C=NC3=C2N=CN=C3N)[C@H](O)[C@@H]1OP(=O)([O-])[O-])[C@@H](O)C(=O)NCCC(=O)NCCSC(=O)[C@@H](CC(=O)[O-])CC1=CC=CC=C1
EC numbers: 1.3.8.3 ((R)-benzylsuccinyl-CoA dehydrogenase)

The same reaction in each source database:
- ModelSEED rxn25055 ((R)-benzylsuccinyl-CoA dehydrogenase; (R)-benzylsuccinyl-CoA:(acceptor) oxidoreductase; (R)-benzylsuccinyl-CoA:acceptor oxidoreductase; BbsG; RXN-865.c): 4 H+ + Benzylsuccinyl-CoA + 2 ETF-Oxidized = E-Phenylitaconyl-CoA + 2 ETF-Reduced
